Regulator: hsa-mir-200b-3p
Type: microRNA
Organism: Homo sapiens
Identifier: URS000014D9C1_9606

Targets:
1. hsa-mir-200b-3p (microRNA) destabilizes PMAIP1 by post transcriptional regulation. PMID 38503887
2. hsa-mir-200b-3p (microRNA) destabilizes ZEB1 by post transcriptional regulation. PMID 18376396
3. hsa-mir-200b-3p (microRNA) destabilizes ZEB2 by post transcriptional regulation. PMID 18376396